Possible Homo sapiens genes, matched automatically to the figure's text: HDAC1, HDAC3, HDAC8

Caption: (A) A schematic demonstration of the NO-HDAC hypothesis. Chlorpyrifos (CPF) exposure increases the abundance of the denitrifying bacteria Pseudomonas in the gut microbiome, enhancing the production of nitric oxide (NO) in the gut through the denitrification pathway. CPF is also known to stimulate NO production by activating eNOS through acetylcholine (Ach) accumulation and promoting iNOS expression. Elevated NO levels result in the selective inhibition of HDAC8 through S-nitrosylation. HDAC1 and HDAC3 are resistant to S-nitrosylation and thus escape inhibition by NO. This selective inhibition skews the balance of class I HDAC activity in the developing zebrafish brain, altering histone acetylation patterns in a way that suppresses the expression of neuronal genes critical for social behavior, thereby leading to social behavioral deficits. Other biological effects of NO production include the downregulation of NO-sensitive bacteria of the genus Aeromonas and the upregulation of circadian genes, particularly the Per and Cry family genes. Butyrate inhibits all members of class I HDACs, including the zebrafish HDAC1, HDAC3, and HDAC8, thereby resetting the genome-wide balance of histone acetylation at gene loci targeted by class I HDACs. SNO: S-nitrosothiols. (B) Embryonic exposure (0–3 dpf) to the NO donor SNAP (10 μM) induced social deficits in Fishbook assay. Significance was calculated by two-tailed Student’s t test. *p< 0.05. (C) Embryonic exposure (0–3 dpf) to the non-selective PDE inhibitor IBMX (100 μM) did not induce measurable social deficits in Fishbook assay. Significance was calculated by two-tailed Student’s t test. ns: not significant
Paper: Butyrate rescues chlorpyrifos-induced social deficits through inhibition of class I histone deacetylases. Leonardo Diaz, et al. bioRxiv. 2025 Oct 20;NA(NA). PMC12633377, F8
Pathway figure: Working hypothesis for CPF’s neurodevelopmental toxicity
